MNXR156262: CDP-ethanolamine: diacylglycerol ethanolamine phosphotransferase (18:1(9Z)/16:0)

Reaction: Phosphatidylethanolamine(18:1(9Z)/16:0) + CMP = CDP-ethanolamine + 1,2-Diacyl-sn-glycerol (1-(9Z)-octadecenoyl,2-hexadecanoyl, 18:1(9Z)/16:0)
Not balanced or not checked.
Compounds:
- Phosphatidylethanolamine(18:1(9Z)/16:0) (MNXM1093876; biggM:pe1819Z160)
- CMP (MNXM1103302; chebi:60377), C9H12N3O8P, charge -2, SMILES NC1=NC(=O)N([C@@H]2O[C@H](COP(=O)([O-])[O-])[C@@H](O)[C@H]2O)C=C1
- CDP-ethanolamine (MNXM1103456; chebi:57876), C11H19N4O11P2, charge -1, SMILES NC1=NC(=O)N([C@@H]2O[C@H](COP(=O)([O-])OP(=O)([O-])OCC[NH3+])[C@@H](O)[C@H]2O)C=C1
- 1,2-Diacyl-sn-glycerol (1-(9Z)-octadecenoyl,2-hexadecanoyl, 18:1(9Z)/16:0) (MNXM146745; biggM:12dgr1819Z160)

The same reaction in each source database:
- BiGG ETHAPT_OLE_PALM_c (CDP-ethanolamine: diacylglycerol ethanolamine phosphotransferase (18:1(9Z)/16:0)): CMP C9H12N3O8P + H+ + Phosphatidylethanolamine(18:1(9Z)/16:0) = CDPethanolamine C11H19N4O11P2 + 1,2-Diacyl-sn-glycerol (1-(9Z)-octadecenoyl,2-hexadecanoyl, 18:1(9Z)/16:0)
